Pathway figure: Heat shock on apoptosis related pathways
Paper: Heat shock protein 27: its potential role in vascular disease. Gordon Ferns, et al. Int J Exp Pathol. 2006 Aug;87(4):253-274. PMC2517372, Figure 2

Caption: Effects of heat shock on apoptosis related pathways. Heat shock stimulates apopotosis via several pathways. It also induces Hsp27 expression, and its phosphorylation. Hsp27 in turn acts to offset the potential damage induced by heat shock in part through inhibition of apoptosis. It does so at several steps in the apoptotic pathway.
